A drug

[Properties]
  Formula: C19H21N
  Exact mass: 263.1674
  Mol weight: 263.38

[Efficacy]
  Antidepressant

[Targets]
  SLC6A2 (NAT1)
  SLC6A4 (HTT)

[Pathways of the targets]
  Synaptic vesicle cycle (hsa04721)
  Serotonergic synapse (hsa04726)

[Class]
  Neuropsychiatric agent
  DG01730  Non-selective monoamine reuptake inhibitor
  DG01728  Tricyclic antidepressant

This drug is Protriptyline (INN).
KEGG drug D08447

[Classification]
  Anatomical Therapeutic Chemical (ATC) classification > N NERVOUS SYSTEM > N06 PSYCHOANALEPTICS > N06A ANTIDEPRESSANTS > N06AA Non-selective monoamine reuptake inhibitors > N06AA11 Protriptyline
  Drug groups > Neuropsychiatric agent > DG01730  Non-selective monoamine reuptake inhibitor > DG00936  Protriptyline
  Drug groups > Neuropsychiatric agent > DG01728  Tricyclic antidepressant > DG00936  Protriptyline
  Target-based classification of drugs > Transporters > Solute carrier family > SLC6 > SLC6A2 (NAT1)
  Target-based classification of drugs > Transporters > Solute carrier family > SLC6 > SLC6A4 (HTT)

[Comment]
  Same as: C07408
  ATC code: N06AA11
  Chemical structure group: DG00936
  Product (DG00936): D00484<US>

[Cross-references]
  CAS: 438-60-8
  PubChem: 96025133
  ChEBI: 8597
  LigandBox: D08447
  J-GLOBAL: J5.739H
